CILP2 (Homo sapiens): relations recorded in Comparative Toxicogenomics Database
Pathway Commons computed the links between genes from records about chemicals. Many just mean that two genes share a chemical or a treatment in the cited papers.

CILP2 has its expression controlled by NOG [PMID 27188386].
CILP2 has its state changed by CXCL8 [PMID 25435355, 28238931]; HSPA1A [PMID 25435355, 31730894].
CILP2 is affected by 17beta-estradiol [PMID 25321415, 31614463]; Resveratrol [PMID 23557933]; S-(1,2-dichlorovinyl)-L-cysteine [PMID 35811015]; acrylamide [PMID 32763439]; aristolochic acid A [PMID 33212167]; benzo[a]pyrene [PMID 25435355, 27901495]; cisplatin [PMID 27392435]; copper(II) sulfate [PMID 19549813]; dorsomorphin [PMID 27188386]; entinostat [PMID 27188386]; lipopolysaccharide [PMID 35811015]; phenylmercury acetate [PMID 26272509, 27188386]; rotenone [PMID 29955902]; sulforaphane [PMID 30529165, 31838189]; thimerosal [PMID 27188386]; urethane [PMID 28818685]; valproic acid [PMID 23179753, 25979313, 28001369, 29154799].